Organism: Homo sapiens

Regulation collected from pathway and interaction resources:
1. CD200 (OX-2 membrane glycoprotein) acts on [this gene product] [BioGRID, CellChatDB, CellPhoneDB, CellTalkDB, HINT, HPRD, ICELLNET, LRdb, Lit-BM-17, Wojtowicz2020, connectomeDB2020; PMID 12960329, 22020332, 15187158, 29870752, 21982860, 10981966, 2020332]
2. SCN2B (Sodium channel regulatory subunit beta-2) acts on [this gene product] [Cellinker, Wojtowicz2020; PMID 32822567]
3. Signalling regulators without a cited paper, each activates [this gene product]: LRBA [Wang]
4. FOXP3 (Forkhead box protein P3) regulates transcription of [this gene product] [HTRIdb; PMID 20554955]

Intercellular roles and location: adhesion, cell adhesion, cell surface, cell surface ligand, ecm, extracellular, intracellular, ligand, plasma membrane, plasma membrane transmembrane, receptor, secreted, transmembrane

Target: CD200R1
Identifier: Q8TD46
Protein name: Cell surface glycoprotein CD200 receptor 1